EC 6.3.2.11: carnosine synthase (BRENDA)
Synonyms: ATPGD1, carnosine synthase, Carnosine synthetase, Carnosine-anserine synthetase, Carnosine-homocarnosine synthetase, CAS, HCarn-Carn synthetase, Homocarnosine-carnosine synthetase, Synthetase, carnosine
KEGG pathways: Arginine and proline metabolism; Histidine metabolism; beta-Alanine metabolism
MetaCyc pathways: carnosine biosynthesis; homocarnosine biosynthesis

Protein in Gallus gallus: studied in [Seely 1982a, Seely 1982b, Wood 1981, Ng 1976a, Kalyankar 1971, McManus 1967, Stenesh 1960, Kalyankar 1959, Bulygina 1995]; Gallus domesticus [Ng 1976b]; CARNS1 (D3KCC4) [Drozak 2010]
Reaction and mechanism in Gallus gallus: ATP + L-histidine + beta-alanine = ADP + phosphate + carnosine (intermediary formation of enzyme bound beta-Ala) [McManus 1967, Kalyankar 1959]
Substrates and products in Gallus gallus: ATP + L-His + 4-aminobutanoate -> AMP + phosphate + homocarnosine [Seely 1982a, Kalyankar 1971, Kalyankar 1959]; ATP + L-His + beta-Ala -> ADP + phosphate + carnosine [Seely 1982a, Seely 1982b, Wood 1981, Ng 1976a, Ng 1976b, Kalyankar 1971, McManus 1967, Kalyankar 1959, Bulygina 1995]; ATP + 1,2,4-triazole-3-Ala + beta-Ala -> AMP + phosphate + beta-Ala-1,2,4-triazole-3-alanine [Kalyankar 1971, Kalyankar 1959]; ATP + 1-methylhistidine + beta-Ala -> AMP + phosphate + beta-Ala-1-methylhistidine [Kalyankar 1971, Kalyankar 1959]; ATP + 2-imidazole-3-Ala + beta-Ala -> AMP + phosphate + beta-Ala-2-imidazole-3-Ala [Kalyankar 1971, Kalyankar 1959]; ATP + 3-methylhistidine + beta-Ala -> AMP + phosphate + beta-Ala-3-methylhistidine [Kalyankar 1971, Kalyankar 1959]; ATP + 5-hydroxylysine + beta-Ala -> AMP + phosphate + beta-Ala-5-hydroxylysine [Kalyankar 1971, Kalyankar 1959]; ATP + Arg + beta-Ala -> AMP + phosphate + beta-Ala-Arg [Kalyankar 1971, Kalyankar 1959]; ATP + L-His + 2,3-diaminopropanoate -> AMP + phosphate + 2,3-diaminopropanoyl-L-His [Kalyankar 1971, Kalyankar 1959]; ATP + L-His + 2,4-diaminobutanoate -> AMP + phosphate + 2,4-diaminobutanoyl-L-His [Kalyankar 1971, Kalyankar 1959]; ATP + L-His + 3-aminoisobutanoate -> AMP + phosphate + 3-aminoisobutanoyl-L-His [Kalyankar 1971, Kalyankar 1959]; ATP + L-His + 5-aminopentanoate -> AMP + phosphate + 5-aminopentanoyl-L-His [Kalyankar 1971, Kalyankar 1959]; ATP + L-His + 6-aminooctanoate -> AMP + phosphate + 6-aminooctanoyl-L-His [Kalyankar 1971, Kalyankar 1959]; ATP + Lys + beta-Ala -> AMP + phosphate + beta-Ala-Lys [Kalyankar 1971, Kalyankar 1959]; ATP + Orn + beta-Ala -> AMP + phosphate + beta-Ala-Orn [Kalyankar 1971, Kalyankar 1959]; ATP + L-His + beta-Ala -> ADP + phosphate + carnosine (not r) [Stenesh 1960]; ATP + 2,6-diaminopimelate + beta-Ala -> AMP + phosphate + beta-Ala-2,6-diaminopimelate [Kalyankar 1959]; ATP + 2-methyl-L-His + beta-Ala -> AMP + phosphate + beta-Ala-2-methyl-L-His (product: i.e. ophidine) [Kalyankar 1959]; ATP + DL-2-amino-6-hydroxyoctanoate + beta-Ala -> AMP + phosphate + beta-Ala-DL-2-amino-6-hydroxyoctanoate [Kalyankar 1959]; ATP + DL-His-DL-His + beta-Ala -> AMP + phosphate + beta-Ala-DL-His-DL-His [Kalyankar 1959]; ATP + L-canavanine + beta-Ala -> AMP + phosphate + beta-Ala-L-canavanine [Kalyankar 1959]; ATP + L-histidine + 4-aminobutanoate -> ADP + phosphate + homocarnosine [Drozak 2010]; ATP + L-histidine + beta-alanine -> ADP + phosphate + carnosine [Drozak 2010]
Substrates and products in Gallus gallus: ATP + L-lysine + beta-alanine -> ADP + phosphate + ? [Drozak 2010]; ATP + L-ornithine + beta-alanine -> ADP + phosphate + ? [Drozak 2010]; ATP + N-pi-methylhistidine + beta-alanine -> ADP + phosphate + ? [Drozak 2010]
Cofactors in Gallus gallus: NAD+ (brain, not required by enzyme from other tissues) [Ng 1976b]
Metals and ions in Gallus gallus: Co2+ (stimulates with lower efficiency than Mg2+) [Kalyankar 1971]; Mg2+ (maximal activity between 0.2 and 6 mM MgCl2) [Kalyankar 1971]; Mn2+ (stimulates with lower efficiency than Mg2+) [Kalyankar 1971]; Mg2+ (maximal activity at 2 mM, inhibition at higher concentrations) [Stenesh 1960]; Mn2+ (can substitute for Mg2+, more effective at low concentration) [Stenesh 1960]
Inhibitors (-) in Gallus gallus: spermidine [Seely 1982a]; 2-Aminoethylphosphonic acid (weak) [Seely 1982b]; 3-Aminopropane sulfonic acid (competitive with respect to beta-Ala) [Seely 1982b]; 5-Aminopentanoate (no inhibition) [Seely 1982b]; O-Phosphoethanolamine (weak) [Seely 1982b]; iodoacetamide [Ng 1976a]; PCMB [Ng 1976a]; diphosphate [Stenesh 1960]; F- [Stenesh 1960]; Fe2+ (weak) [Stenesh 1960]; K+ (10-100 mM, weak inhibition) [Stenesh 1960]; Mo2+ (weak) [Stenesh 1960]; Ni2+ [Stenesh 1960]
KM in Gallus gallus: 0.033 mM for beta-Alanine (pH 7.5, 37°C) [Drozak 2010]; 0.1 mM for L-histidine (pH 7.5, 37°C) [Drozak 2010]; 0.19 mM for ATP (pH 7.5, 37°C) [Drozak 2010]; 0.35 mM for 4-aminobutanoate (pH 7.5, 37°C) [Drozak 2010]; 0.39 mM for N-pi-methylhistidine (pH 7.5, 37°C) [Drozak 2010]; 1.42 mM for L-lysine (pH 7.5, 37°C) [Drozak 2010]; 1.62 mM for L-ornithine (pH 7.5, 37°C) [Drozak 2010]
kcat/KM in Gallus gallus: 0.0026 mM-1 s-1 for L-ornithine (pH 7.5, 37°C) [Drozak 2010]; 0.004 mM-1 s-1 for L-lysine (pH 7.5, 37°C) [Drozak 2010]; 0.015 mM-1 s-1 for N-pi-methylhistidine (pH 7.5, 37°C) [Drozak 2010]; 0.032 mM-1 s-1 for ATP (pH 7.5, 37°C) [Drozak 2010]; 0.055 mM-1 s-1 for L-histidine (pH 7.5, 37°C) [Drozak 2010]; 0.44 mM-1 s-1 for 4-aminobutanoate (pH 7.5, 37°C) [Drozak 2010]; 6.03 mM-1 s-1 for beta-Alanine (pH 7.5, 37°C) [Drozak 2010]
Specific activity in Gallus gallus: 1.119 µmol/min/mg [Drozak 2010]
Source tissue in Gallus gallus: brain [Seely 1982a, Seely 1982b, Ng 1976b]; heart [Seely 1982a, Seely 1982b, Ng 1976b]; muscle [Seely 1982a, Ng 1976b, Kalyankar 1971]; muscle (skeletal) [Seely 1982b, Bulygina 1995]; muscle (pectoral) [Wood 1981, McManus 1967, Stenesh 1960, Kalyankar 1959]; erythrocyte [Ng 1976a]; liver [Ng 1976b]; muscle (carnosine synthetase shows a 50fold increase in activity between 2 and 15 days, with some evidence for decline in activity subsequent to 21 days) [McManus 1967]; muscle (sternal) [Bulygina 1995]; pectoral muscle [Drozak 2010]
Subunits in Gallus gallus: dimer (2 * 119000, SDS-PAGE) [Wood 1981]; x * 100000, SDS-PAGE [Drozak 2010]
Molecular weight in Gallus gallus: 119000 Da (2 * 119000, SDS-PAGE) [Wood 1981]; 250000 Da (gel filtration) [Wood 1981]; 100000 Da (SDS-PAGE) [Drozak 2010]
pH optimum in Gallus gallus: 7.3 [Kalyankar 1971]; 7.5 (assay at) [Drozak 2010]
Temperature optimum in Gallus gallus: 37 °C (assay at) [Drozak 2010]
pH stability in Gallus gallus: 6-8 (stable in the range) [Stenesh 1960]
Stability in Gallus gallus: most of the activity is lost upon freezing or upon dialysis with EDTA-treated cellophan tubing for several h at 0°C [Stenesh 1960]; pH 7.0, 25°C, 1 h, with crystalline ribonuclease, not significantly inactivated [Stenesh 1960]
Storage in Gallus gallus: -10°C, as a lyophilized powder, 25% loss of activity [Kalyankar 1971]
Purification in Gallus gallus: affinity chromatography [Wood 1981]; partial [Ng 1976a, Stenesh 1960, Bulygina 1995]
Names used in Gallus gallus: ATPGD1 [Drozak 2010]

Protein in Rattus norvegicus: studied in [Seely 1982a, Seely 1982b, Ng 1978, Ng 1976c, Skaper 1973]; Rattus norvegicus [Ng 1976b]; male Winstar rats [Nagai 2003]
Natural substrates and products in Rattus norvegicus: L-histidine + beta-alanine + ATP -> carnosine + AMP + diphosphate [Nagai 2003]
Substrates and products in Rattus norvegicus: ATP + L-His + 4-aminobutanoate -> AMP + phosphate + homocarnosine [Seely 1982a, Ng 1978]; ATP + L-His + beta-Ala -> ADP + phosphate + carnosine [Seely 1982a, Seely 1982b, Ng 1978, Ng 1976b, Ng 1976c, Skaper 1973]; ATP + L-His + 3-amino-n-butanoate -> AMP + phosphate + beta-n-aminobutanoyl-L-His [Skaper 1973]; CTP + L-His + beta-Ala -> CMP + phosphate + carnosine [Skaper 1973]; ITP + L-His + 4-aminobutanoate -> IMP + phosphate + homocarnosine [Skaper 1973]; ATP-diphosphate exchange [Skaper 1973]
Cofactors in Rattus norvegicus: NAD+ (required) [Ng 1976b]
Metals and ions in Rattus norvegicus: Mn2+ (4 mM, no effect) [Ng 1978]; Mg2+ (required, in equimolar amount with ATP, maximal activity at 4.0-6.0 mM) [Skaper 1973]
Activators (+) in Rattus norvegicus: chlorpromazine (0.1 mM stimulates, 1 mM inhibits 45%) [Ng 1976c]; NAD+ [Skaper 1973]
Inhibitors (-) in Rattus norvegicus: 1,10-Diaminodecane (10 mM, 43% loss of activity) [Seely 1982a]; 1,8-diaminooctane (10 mM, 27% loss of activity) [Seely 1982a]; 5-Aminopentanoate (noncompetitive with respect to beta-Ala) [Seely 1982a]; 5-Aminopentanol (10 mM, 11% loss of activity) [Seely 1982a]; 6-Aminohexanol (10 mM, 10% loss of activity) [Seely 1982a]; Aminoethanol (10 mM, 17% loss of activity) [Seely 1982a]; n-butylamine (10 mM, 15% loss of activity) [Seely 1982a]; n-Hexylamine (10 mM, 34% loss of activity) [Seely 1982a]; n-octylamine (10 mM, 58% loss of activity) [Seely 1982a]; spermidine (mixed type with respect to beta-alanine) [Seely 1982a]; 2-Aminoethylphosphonic acid (weak) [Seely 1982b]; 3-Aminopropane sulfonic acid (competitive with respect to beta-Ala) [Seely 1982b]; 3-Aminopropanephosphonic acid [Seely 1982b]; 5-Aminopentanoate [Seely 1982b]; Aminooxyacetate [Seely 1982b]; Nipecotic acid [Seely 1982b]; O-Phosphoethanolamine (weak) [Seely 1982b]; alpha-Methyl-dopa [Ng 1976c]; Ca2+ [Ng 1976c]; Cd2+ [Ng 1976c]; chlorpromazine (0.1 mM stimulates, 1 mM inhibits 45%) [Ng 1976c]; Cu2+ [Ng 1976c]; Hg2+ [Ng 1976c]; iodoacetamide [Ng 1976c]; Li+ [Ng 1976c]; Ni2+ [Ng 1976c]; norepinephrine [Ng 1976c]; PCMB [Ng 1976c]; phosphate [Ng 1976c]; Zn2+ [Ng 1976c]
KM in Rattus norvegicus: 1.01 mM for beta-Ala (olfactory bulb) [Ng 1978]; 1.05 mM for beta-Ala (spinal cord) [Ng 1978]; 1.49 mM for beta-Ala (cerebellum) [Ng 1978]; 11.1 mM for 4-aminobutanoate (spinal cord) [Ng 1978]; 12.5 mM for 4-aminobutanoate (cerebellum) [Ng 1978]; 18.2 mM for 4-aminobutanoate (olfactory bulbs) [Ng 1978]
Specific activity in Rattus norvegicus: activity in muscle is higher after exercise, which may lead to an increase of the L-carnosine levels in plasma [Nagai 2003]
Localisation in Rattus norvegicus: cytosol [Ng 1978]; microsome (traces) [Ng 1978]; soluble [Ng 1978]
Source tissue in Rattus norvegicus: brain [Seely 1982a, Seely 1982b, Ng 1976b, Ng 1976c, Skaper 1973]; heart [Seely 1982a, Seely 1982b, Ng 1976b]; muscle [Seely 1982a, Ng 1976b, Nagai 2003]; muscle (skeletal) [Seely 1982b]; cerebellum [Ng 1978]; olfactory bulb [Ng 1978]; spinal cord [Ng 1978]; liver [Ng 1976b]
pH optimum in Rattus norvegicus: 7.4 (carnosine synthesis) [Skaper 1973]
pH range in Rattus norvegicus: 6.3-8.5 (6.3: about 70% of maximal activity, 8.5: about 55% of maximal activity) [Skaper 1973]
Temperature optimum in Rattus norvegicus: 37 °C (assay at) [Nagai 2003]
Stability in Rattus norvegicus: dithiothreitol stabilizes [Ng 1976c]
Purification in Rattus norvegicus: partial, using ammonium sulfate precipitation [Nagai 2003]
Names used in Rattus norvegicus: Carnosine synthetase [Nagai 2003]; Carnosine-anserine synthetase [Nagai 2003]; Carnosine-homocarnosine synthetase [Nagai 2003]; Homocarnosine-carnosine synthetase [Nagai 2003]

Protein in Homo sapiens: studied in [Kish 1979, Bulygina 1995, Sale 2010]; CARNS1 (A5YM72) [Drozak 2010, Peters 2015]
Natural substrates and products in Homo sapiens: ATP + L-His + beta-Ala -> ADP + phosphate + carnosine (the concentration of histidine in muscle and plasma is high relative to its Km with muscle carnosine synthase, whereas beta-alanine exists in low concentration in muscle and has a higher Km with muscle carnosine synthase, which indicates that it is the availability of beta-alanine that is limiting to the synthesis of carnosine in skeletal muscle) [Sale 2010]; ATP + L-histidine + beta-alanine -> ADP + phosphate + carnosine [Peters 2015]
Substrates and products in Homo sapiens: ATP + L-His + 4-aminobutanoate -> AMP + phosphate + homocarnosine [Kish 1979]; ATP + L-His + beta-Ala -> ADP + phosphate + carnosine [Kish 1979, Bulygina 1995]; ATP + L-histidine + 4-aminobutanoate -> ADP + phosphate + homocarnosine [Drozak 2010]; ATP + L-histidine + beta-alanine -> ADP + phosphate + carnosine [Drozak 2010]; ATP + L-lysine + beta-alanine -> ADP + phosphate + ? [Drozak 2010]; ATP + L-ornithine + beta-alanine -> ADP + phosphate + ? [Drozak 2010]; ATP + N-pi-methylhistidine + beta-alanine -> ADP + phosphate + ? [Drozak 2010]
Cofactors in Homo sapiens: ATP [Peters 2015]
Metals and ions in Homo sapiens: Co2+ (activates) [Kish 1979]; Mn2+ (activates) [Kish 1979]; Mg2+ (required) [Peters 2015]
Inhibitors (-) in Homo sapiens: dithiothreitol [Kish 1979]
KM in Homo sapiens: 1.8 mM for beta-Ala [Kish 1979]; 8.8 mM for 4-aminobutanoate [Kish 1979]; 0.09 mM for beta-Alanine (pH 7.5, 37°C) [Drozak 2010]; 0.37 mM for L-histidine (pH 7.5, 37°C) [Drozak 2010]; 0.42 mM for ATP (pH 7.5, 37°C) [Drozak 2010]; 1.84 mM for 4-aminobutanoate (pH 7.5, 37°C) [Drozak 2010]; 4.67 mM for L-lysine (pH 7.5, 37°C) [Drozak 2010]; 7.66 mM for L-ornithine (pH 7.5, 37°C) [Drozak 2010]; 24.7 mM for N-pi-methylhistidine (pH 7.5, 37°C) [Drozak 2010]
kcat/KM in Homo sapiens: 0.0001 mM-1 s-1 for L-ornithine (pH 7.5, 37°C) [Drozak 2010]; 0.0001 mM-1 s-1 for N-pi-methylhistidine (pH 7.5, 37°C) [Drozak 2010]; 0.0002 mM-1 s-1 for L-lysine (pH 7.5, 37°C) [Drozak 2010]; 0.003 mM-1 s-1 for ATP (pH 7.5, 37°C) [Drozak 2010]; 0.004 mM-1 s-1 for L-histidine (pH 7.5, 37°C) [Drozak 2010]; 0.05 mM-1 s-1 for 4-aminobutanoate (pH 7.5, 37°C) [Drozak 2010]; 1.28 mM-1 s-1 for beta-Alanine (pH 7.5, 37°C) [Drozak 2010]
Function in Homo sapiens: physiological function (histidine-containing dipeptides like carnosine and anserine have protective functions in both health and disease. Carnosine is synthesized by the enzyme carnosine synthase (CARNS), which is present in skeletal and heart muscle, as well as in certain regions in the brain and kidney) [Peters 2015]
Source tissue in Homo sapiens: brain (frontal and temporal cortex, activity decreases rapidly after brain death) [Kish 1979]; muscle (skeletal) [Bulygina 1995]; muscle (heart) [Bulygina 1995]; brain [Drozak 2010, Peters 2015]; cell culture (primary kidney cells) [Peters 2015]; heart [Peters 2015]; HK-2 cell [Peters 2015]; HUVEC cell [Peters 2015]; kidney (primarily in proximal tubules, CARNS is expressed in glomeruli and tubular cells, close to the apical membrane) [Peters 2015]; carnosine-synthesizing and carnosine-hydrolyzing enzymes are localized in distinct compartments in the nephron, enzyme localization study, overview [Peters 2015]; podocyte [Peters 2015]; skeletal muscle [Peters 2015]
pH optimum in Homo sapiens: 7.5 (assay at) [Drozak 2010]
Temperature optimum in Homo sapiens: 37 °C (assay at) [Drozak 2010]
Cloning in Homo sapiens: expression in HEK-293T cells [Drozak 2010]
Names used in Homo sapiens: ATPGD1 [Drozak 2010, Peters 2015]; carnosine synthase [Sale 2010, Peters 2015]; CARNS [Peters 2015]; CRNS1 [Peters 2015]

Protein in Mus musculus: studied in [Horinishi 1978, Harding 1979]; Mus musculus [Ng 1976b]; Carns1 (Q6ZPS2) [Drozak 2010]
Substrates and products in Mus musculus: ATP + L-His + 3-amino-n-butanoate -> AMP + phosphate + beta-n-aminobutanoyl-L-His [Horinishi 1978]; ATP + L-His + beta-Ala -> ADP + phosphate + carnosine [Horinishi 1978, Ng 1976b, Harding 1979]; ATP + L-histidine + 4-aminobutanoate -> ADP + phosphate + homocarnosine [Drozak 2010]; ATP + L-histidine + beta-alanine -> ADP + phosphate + carnosine [Drozak 2010]; ATP + L-lysine + beta-alanine -> ADP + phosphate + ? [Drozak 2010]; ATP + L-ornithine + beta-alanine -> ADP + phosphate + ? [Drozak 2010]; ATP + N-pi-methylhistidine + beta-alanine -> ADP + phosphate + ? [Drozak 2010]
Cofactors in Mus musculus: NAD+ (required) [Ng 1976b]
Inhibitors (-) in Mus musculus: 1-methylhistidine (synthesis of carnosine) [Horinishi 1978]; 3-methylhistidine (synthesis of carnosine) [Horinishi 1978]
KM in Mus musculus: 0.0166 mM for L-His (olfactory bulb) [Horinishi 1978]; 0.0185 mM for L-His (olfactory epithelium) [Horinishi 1978]; 0.11 mM for L-histidine (pH 7.5, 37°C) [Drozak 2010]; 0.46 mM for beta-Alanine (pH 7.5, 37°C) [Drozak 2010]; 0.52 mM for L-ornithine (pH 7.5, 37°C) [Drozak 2010]; 0.57 mM for ATP (pH 7.5, 37°C) [Drozak 2010]; 1.59 mM for L-lysine (pH 7.5, 37°C) [Drozak 2010]; 4.51 mM for N-pi-methylhistidine (pH 7.5, 37°C) [Drozak 2010]; 6.44 mM for 4-aminobutanoate (pH 7.5, 37°C) [Drozak 2010]
kcat/KM in Mus musculus: 0.0003 mM-1 s-1 for N-pi-methylhistidine (pH 7.5, 37°C) [Drozak 2010]; 0.0009 mM-1 s-1 for L-lysine (pH 7.5, 37°C) [Drozak 2010]; 0.002 mM-1 s-1 for ATP (pH 7.5, 37°C) [Drozak 2010]; 0.0066 mM-1 s-1 for L-ornithine (pH 7.5, 37°C) [Drozak 2010]; 0.01 mM-1 s-1 for L-histidine (pH 7.5, 37°C) [Drozak 2010]; 0.07 mM-1 s-1 for 4-aminobutanoate (pH 7.5, 37°C) [Drozak 2010]; 1.16 mM-1 s-1 for beta-Alanine (pH 7.5, 37°C) [Drozak 2010]
Localisation in Mus musculus: cytosol [Harding 1979]
Source tissue in Mus musculus: olfactory bulb [Horinishi 1978, Harding 1979]; oocyte [Horinishi 1978, Harding 1979]; brain [Ng 1976b, Drozak 2010]; heart [Ng 1976b]; liver [Ng 1976b]; muscle [Ng 1976b, Drozak 2010]
Subunits in Mus musculus: tetramer [Drozak 2010]
Molecular weight in Mus musculus: 430000 Da (gel filtration) [Drozak 2010]
pH optimum in Mus musculus: 7.5 (assay at) [Drozak 2010]
Temperature optimum in Mus musculus: 37 °C (assay at) [Drozak 2010]
Cloning in Mus musculus: expression in HEK-293T cells [Drozak 2010]
Names used in Mus musculus: ATPGD1 [Drozak 2010]

Protein in Lithobates pipiens: studied in [Ng 1976b, Crowe 1991]
Substrates and products in Lithobates pipiens: ATP + L-His + beta-Ala -> ADP + phosphate + carnosine [Ng 1976b, Crowe 1991]
Cofactors in Lithobates pipiens: NAD+ (not required) [Ng 1976b]
Source tissue in Lithobates pipiens: brain [Ng 1976b, Crowe 1991]; heart [Ng 1976b]; liver [Ng 1976b]; muscle [Ng 1976b]

Protein in Bos taurus: studied in [Seely 1982a]
Substrates and products in Bos taurus: ATP + L-His + 4-aminobutanoate -> AMP + phosphate + homocarnosine [Seely 1982a]; ATP + L-His + beta-Ala -> ADP + phosphate + carnosine [Seely 1982a]
Inhibitors (-) in Bos taurus: spermidine [Seely 1982a]
Source tissue in Bos taurus: heart [Seely 1982a]

References:
[Seely 1982a] Seely, J.E.; Marshall, F.D. Inhibition of carnosine synthetase by spermidine (1982), Pept. Antibiot. Biosynth. Funct. (Kleinkauf H. et al. eds. ), , 347-352.
[Seely 1982b] Seely, J.E.; Marshall, F.D. Carnosine-synthetase inhibition by beta-alanine analogues (1982), Life Sci., 30, 1763-1768.
[Wood 1981] Wood, M.R.G.; Johnson, P. Purification of carnosine synthetase from avian muscle by affinity chromatography and determination of its subunit structure (1981), Biochim. Biophys. Acta, 662, 138-144.
[Kish 1979] Kish, S.J.; Perry, T.L.; Hansen, S. Regional distribution of homocarnosine, homocarnosine-carnosine synthetase and homocarnosinase in human brain (1979), J. Neurochem., 32, 1629-1636.
[Horinishi 1978] Horinishi, H.; Grillo, M.; Margolis, F.L. Purification and characterization of carnosine synthetase from mouse olfactory bulbs (1978), J. Neurochem., 31, 909-919.
[Ng 1978] Ng, R.H.; Marshall, F.D. Regional and subcellular distribution of homocarnosine-carnosine synthetase in the central nervous system of rats (1978), J. Neurochem., 30, 187-190.
[Ng 1976a] Ng, R.H.; Marshall, F.D. Subcellular distribution and some properties of homocarnosine-carnosine synthetase from chick red blood cells (1976), Comp. Biochem. Physiol. B, 54, 523-525.
[Ng 1976b] Ng, R.H.; Marshall, F.D. Distribution of homocarnosine-carnosine synthetase in tissues of rat, mouse, chick and frog (1976), Comp. Biochem. Physiol. B, 54, 519-521.
[Ng 1976c] Ng, R.H.; Marshall, F.D. The effect of various agents in vitro on homocarnosine-carnosine synthetase from rat brain (1976), Experientia, 32, 839-841.
[Skaper 1973] Skaper, S.D.; Das, S.; Marshall, F.D. Some properties of a homocarnosine-carnosine synthetase isolated from rat brain (1973), J. Neurochem., 21, 1429-1445.
[Kalyankar 1971] Kalyankar, G.D.; Meister, A. Carnosine synthetase (chick muscle) (1971), Methods Enzymol., 17, 102-105.
[McManus 1967] McManus, R.; Benson, M.S. Studies on the formation of carnosine and anserine in pectoral muscle of the developing chick (1967), Arch. Biochem. Biophys., 119, 444-453.
[Stenesh 1960] Stenesh, J.J.; Winnick, T. Carnosine-anserine synthetase of muscle. 4. Partial purification of the enzyme and further studies of beta-alanyl peptide synthesis (1960), Biochem. J., 77, 575-581.
[Kalyankar 1959] Kalyankar, G.D.; Meister, A. Enzymatic synthesis of carnosine and related beta-alanyl and gamma-aminobutyryl peptides (1959), J. Biol. Chem., 234, 3210-3218.
[Crowe 1991] Crowe, M.J.; Pixley, S.K. Monoclonal antibody to carnosine synthetase identifies a subpopulation of frog olfactory receptor neurons (1991), Brain Res., 538, 147-151.
[Bulygina 1995] Bulygina, E.R.; Kramarenko, G.G. Isolation of carnosine synthetase from animal and human muscles (1995), Vopr. Med. Khim., 41, 27-30.
[Harding 1979] Harding, J.W.; O¦Fallon, J.V. The subcellular distribution of carnosine, carnosine synthetase, and carnosinase in mouse olfactory tissues (1979), Brain Res., 173, 99-109.
[Nagai 2003] Nagai, K.; Niijima, A.; Yamano, T.; Otani, H.; Okumra, N.; Tsuruoka, N.; Nakai, M.; Kiso, Y. Possible role of L-carnosine in the regulation of blood glucose through controlling autonomic nerves (2003), Exp. Biol. Med., 228, 1138-1145.
[Drozak 2010] Drozak, J.; Veiga-da-Cunha, M.; Vertommen, D.; Stroobant, V.; Van Schaftingen, E. Molecular identification of carnosine synthase as ATP-grasp domain-containing protein 1 (ATPGD1) (2010), J. Biol. Chem., 285, 9346-9356.
[Sale 2010] Sale, C.; Saunders, B.; Harris, R. Effect of beta-alanine supplementation on muscle carnosine concentrations and exercise performance (2010), Amino Acids, 39, 321-333.
[Peters 2015] Peters, V.; Klessens, C.Q.; Baelde, H.J.; Singler, B.; Veraar, K.A.; Zutinic, A.; Drozak, J.; Zschocke, J.; Schmitt, C.P.; de Heer, E. Intrinsic carnosine metabolism in the human kidney (2015), Amino Acids, 47, 2541-2550 .